Caption: Integrated signaling pathways regulating vascular smooth muscle tone. The diagram illustrates the balance between contractile and relaxant stimuli in vascular smooth muscle cells. Left panel (vasoconstriction): Activation of Gq-coupled receptors (AT1-R, ETA-R, and α1-adrenergic receptors) by angiotensin II (Ang II), endothelin-1 (ET-1), and norepinephrine (NE), as well as the 20-HETE pathway (via CYP4A/4F), stimulates phospholipase C (PLCβ1), leading to the generation of inositol 1,4,5-triphosphate (IP3) and diacylglycerol (DAG). This results in Ca2+ release from the sarcoplasmic reticulum and protein kinase C (PKC) activation, increasing intracellular Ca2+ levels and activating myosin light chain kinase (MLCK), thereby promoting contraction. Ryanodine receptor (Ryr); Large-conductance Ca2+-activated K+ channel (BKCa). Right panel (vasodilation): Vasorelaxation is mediated by nitric oxide (NO), bradykinin (BK), AT2 receptor signaling, and natriuretic peptides (ANP/BNP). AT2 receptor activation may enhance local BK generation, which subsequently stimulates endothelial B2 receptors, leading to NO release. NO activates soluble guanylate cyclase (sGC), whereas ANP/BNP bind to natriuretic peptide receptors (NPRs), both increasing cyclic guanosine monophosphate (cGMP) levels. cGMP activates protein kinase G (PKG), which promotes phosphorylation of many proteins, including Ca2+ sequestration via SERCA, extrusion via PMCA, and activation of myosin light chain phosphatase (MLCP), resulting in vascular relaxation. (Created with BioRender: https://biorender.com/ created by Regina Souza Aires in 5 March 2026 and modified using Microsoft PowerPoint)
Paper: 5/6 Nephrectomy as an Experimental Model for Chronic Kidney Disease: New Vasoactive and Antioxidant Therapeutic Targets. Regina Souza Aires, et al. Pharmaceuticals (Basel). 2026 May;19(5). PMC13209830, F2
Pathway figure: Integrated signaling pathways regulating vascular smooth muscle tone
